A KEGG ortholog group

## Reactions catalysed
  Octaketide bicyclic intermediate + NADPH + H+ <=> (S)-Chiral alcohol + NADP+ (R09306)
  (S)-Chiral alcohol <=> (S)-Hemiketal (R09307)
  (S)-Hemiketal <=> (S)-DNPA + H2O (R09308)

## Pathways
  Biosynthesis of type II polyketide products (map01057)
  Metabolic pathways (map01100)
  Biosynthesis of secondary metabolites (map01110)

## Modules
  Dihydrokalafungin biosynthesis, octaketide => dihydrokalafungin (M00779)

## Functional classification
  KEGG Orthology (KO) > Brite Hierarchies > Protein families: metabolism > Polyketide biosynthesis proteins
  Polyketide biosynthesis proteins > Polyketide tailoring proteins > Ketoreductase

The ortholog described above: ketoreductase RED1
KEGG ortholog K05556
Symbol: actVI1, RED1
EC: 1.1.1.-

## References
  Itoh T et al. Actinorhodin biosynthesis: structural requirements for post-PKS tailoring intermediates revealed by functional analysis of ActVI-ORF1 reductase. Biochemistry 46:8181-8 (2007) doi:10.1021/bi700190p
